Curated chemical-gene interactions, Comparative Toxicogenomics Database
Organism: Homo sapiens

The compound results in increased activity of protein:
- HCAR2 (PMID 19223991)

Interactions in context:
- ATG5 protein results in increased abundance of the compound (PMID 25943029)
- BECN1 protein results in increased abundance of the compound (PMID 25943029)
- the compound inhibits the reaction [Rotenone results in increased activity of CASP3 protein] (PMID 16917840)
- the compound inhibits the reaction [Rotenone results in increased activity of CASP9 protein] (PMID 16917840)
- the compound inhibits the reaction [ERCC6 gene mutant form results in decreased abundance of Acetyl Coenzyme A] (PMID 25440059)
- the compound inhibits the reaction [ERCC6 gene mutant form results in decreased expression of SIRT1 protein] (PMID 25440059)
- the compound inhibits the reaction [ERCC6 gene mutant form results in decreased expression of UCP2 protein] (PMID 25440059)
- the compound inhibits the reaction [ERCC6 gene mutant form results in increased abundance of Superoxides] (PMID 25440059)
- the compound inhibits the reaction [ERCC6 gene mutant form results in increased acetylation of TP53 protein] (PMID 25440059)
- 6-chloro-2,3,4,9-tetrahydro-1H-carbazole-1-carboxamide inhibits the reaction [the compound inhibits the reaction [ERCC6 gene mutant form results in increased abundance of Superoxides]] (PMID 25440059)
- the compound binds to and results in increased activity of HCAR2 protein (PMID 15929991)
- [the compound results in increased activity of HCAR2 protein] inhibits the reaction [Colforsin results in increased abundance of Cyclic AMP] (PMID 19223991)
- HMGCS2 protein results in increased secretion of the compound (PMID 27816970)
- [Bezafibrate binds to and results in increased activity of PPARA protein] which results in increased abundance of the compound (PMID 20404010)
- SLC13A5 protein results in decreased abundance of the compound (PMID 32634519)
- the compound inhibits the reaction [SNCA protein results in increased susceptibility to Rotenone] (PMID 16239214)
- the compound promotes the reaction [ursodoxicoltaurine inhibits the reaction [SNCA protein results in increased susceptibility to Rotenone]] (PMID 16239214)

Effects on cell and tissue processes:
- [shuanghuang shengbai affects butyrate metabolic process] which affects the abundance of the compound, in Lung, Cell Line, Tumor, Serum (PMID 36933457)
- [the compound binds to and results in increased activity of HCAR2 protein] which results in increased calcium-mediated signaling, in CHO Cells (PMID 15929991)
- [[Adenosine Triphosphate co-treated with lipopolysaccharide, Escherichia coli O111 B4] affects carboxylic acid metabolic process] which results in increased abundance of the compound, in THP-1 Cells (PMID 37001609)
- [[Adenosine Triphosphate co-treated with lipopolysaccharide, Escherichia coli O111 B4 co-treated with hydroxysafflor yellow A] affects carboxylic acid metabolic process] which results in increased abundance of the compound, in THP-1 Cells (PMID 37001609)
- [GW 6471 results in decreased ketone biosynthetic process] which results in decreased abundance of the compound, in Hep G2 Cells (PMID 32634519)
- [the compound binds to and results in increased activity of HCAR2 protein] which results in decreased lipid catabolic process, in CHO Cells (PMID 15929991)
- the compound inhibits the reaction [ERCC6 gene mutant form results in increased positive regulation of cellular respiration], in Fibroblasts, Cell Line, Transformed (PMID 25440059)
- ATG5 protein promotes the reaction [[Resveratrol results in increased positive regulation of fatty acid beta-oxidation] which results in increased abundance of the compound], in Hep G2 Cells (PMID 25943029)
- BECN1 protein promotes the reaction [[Resveratrol results in increased positive regulation of fatty acid beta-oxidation] which results in increased abundance of the compound], in Hep G2 Cells (PMID 25943029)
- [Resveratrol results in increased positive regulation of fatty acid beta-oxidation] which results in increased abundance of the compound, in Hep G2 Cells (PMID 25943029)
- the compound inhibits the reaction [ERCC6 gene mutant form results in decreased positive regulation of histone H3-K9 acetylation], in Fibroblasts, Cell Line, Transformed (PMID 25440059)

Compound: 3-Hydroxybutyric Acid (MeSH D020155)
